MNXR150739: abieta-7,13-dien-18-ol hydroxylase

Reaction: abieta-7,13-dien-18,18-diol + [Oxidized NADPH---hemoprotein reductase] + H2O = [Reduced NADPH---hemoprotein reductase] + abieta-7,13-dien-18-ol + O2
Not balanced or not checked.
EC numbers: 1.14.14.145 (abieta-7,13-dien-18-ol hydroxylase)

The same reaction in each source database:
- KEGG R10077: Abietinol + [Reduced NADPH---hemoprotein reductase] + Oxygen <=> Abieta-7,13-dien-18,18-diol + [Oxidized NADPH---hemoprotein reductase] + H2O
